# hsa-miR-629-3p
Organism: Homo sapiens
Identifier: MIMAT0003298

Regulation collected from pathway and interaction resources:
STAT3 (Signal transducer and activator of transcription 3) induces transcription of hsa-miR-629-3p [TransmiR; PMID 22153071]